Ortholog: small nucleolar RNA SNORD59
KEGG ortholog K14880
Symbol: SNORD59, U59, SNR54

Functional classification
- KEGG Orthology (KO) > Brite Hierarchies > Protein families: genetic information processing > Ribosome biogenesis
- KEGG Orthology (KO) > Brite Hierarchies > RNA family > Non-coding RNAs
- Ribosome biogenesis > Related small nucleolar RNAs > Box C/D snoRNAs > SnoRNAs involved in processing reactions
- Non-coding RNAs > Small nucleolar RNA

Genes in model organisms
- Homo sapiens (human): 124904806, 124906142, SNORD59A, SNORD59B
- Mus musculus (house mouse): Snord59a
- Drosophila melanogaster (fruit fly): Dmel_CR34537
- Saccharomyces cerevisiae (budding yeast): SNR54
- Arabidopsis thaliana (thale cress): AT1G05907, AT1G05917
- Rattus norvegicus (rat): 120093948, Snord59a

References
- Lowe TM and Eddy SR. A computational screen for methylation guide snoRNAs in yeast. Science 283:1168-71 (1999) doi:10.1126/science.283.5405.1168
- Accardo MC et al. A computational search for box C/D snoRNA genes in the Drosophila melanogaster genome. Bioinformatics 20:3293-301 (2004) doi:10.1093/bioinformatics/bth394
- Kiss-Laszlo Z et al. Site-specific ribose methylation of preribosomal RNA: a novel function for small nucleolar RNAs. Cell 85:1077-88 (1996) PMID:8674114
